Ifitm2 (MGI:MGI:1933382)
GO-CAM causal activity model. Organism: Mus musculus.

Annotated activities:
- Ifitm2 acts causally upstream of or within defense response to virus [PMID 25738301]
- Ifitm2 has no recorded molecular function [GO_REF:0000015]
Other statements:
- Ifitm2 (part of protein-containing complex) [PMID 28246125]